Type: complex
Organism: Homo sapiens

Curated causal relations that act on it:
- PIAS3 (E3 SUMO-protein ligase PIAS3) is a component of [this complex].
  Evidence (PMID 26194464; Homo sapiens): In summary, the TGF-b/IL-6/TCR-ERK-Smad2L (Ser255) axis is the positive regulator, whereas unphosphorylated Smad3C-PIAS3 complex is the negative regulator of STAT3-induced transcriptional processes for TH17 differentiation
- SMAD3 (SMAD family member 3) is a component of [this complex].
  Evidence (PMID 26194464; Homo sapiens): In summary, the TGF-b/IL-6/TCR-pERK-Smad2L (Ser255) axis is the positive regulator, whereas unphosphorylated Smad3C-PIAS3 complex is the negative regulator of STAT3-induced transcriptional processes for TH17 differentiation

Regulated entity: SMAD3/PIAS3
Identifier: SIGNOR-C204
Members: SMAD3, PIAS3